Curated chemical-gene interactions, Comparative Toxicogenomics Database
Organism: Homo sapiens

The compound results in decreased expression of protein:
- CCND (PMID 30875375)

The compound results in increased cleavage of protein:
- PARP1 (PMID 30875375)

Interactions in context:
- the compound results in decreased expression of and results in decreased phosphorylation of RPS6 protein (PMID 30875375)

Effects on cell and tissue processes:
- the compound results in increased negative regulation of cell population proliferation, in Breast, Cell Line, Tumor (PMID 30875375)
- the compound results in increased positive regulation of apoptotic process, in Breast, Cell Line, Tumor (PMID 30875375)
- the compound results in increased positive regulation of cAMP-dependent protein kinase activity, in Breast, Cell Line, Tumor (PMID 30875375)

Compound: FND-4b (MeSH C000705932)
